MNXR133532: alcohol dehydrogenase

Reaction: butan-2-one + H(+) + NADPH = NADP(+) + (2S)-butan-2-ol
Mass and charge balanced.
Compounds:
- butan-2-one (MNXM146122; chebi:28398), C4H8O, charge 0, SMILES CCC(C)=O
- H(+) (MNXM1; mnx:PROTON), H, charge 1, SMILES [H+]
- NADPH (MNXM738702; chebi:57783), C21H26N7O17P3, charge -4, SMILES NC(=O)C1=CN([C@@H]2O[C@H](COP(=O)([O-])OP(=O)([O-])OC[C@H]3O[C@@H](N4C=NC5=C4N=CN=C5N)[C@H](OP(=O)([O-])[O-])[C@@H]3O)[C@@H](O)[C@H]2O)C=CC1
- NADP(+) (MNXM5; chebi:58349), C21H25N7O17P3, charge -3, SMILES NC(=O)C1=CC=C[N+]([C@@H]2O[C@H](COP(=O)([O-])OP(=O)([O-])OC[C@H]3O[C@@H](N4C=NC5=C4N=CN=C5N)[C@H](OP(=O)([O-])[O-])[C@@H]3O)[C@@H](O)[C@H]2O)=C1
- (2S)-butan-2-ol (MNXM731153; chebi:45475), C4H10O, charge 0, SMILES CC[C@H](C)O
EC numbers: 1.1.1.1 (alcohol dehydrogenase); 1.1.1.184 (carbonyl reductase (NADPH)); 1.1.1.2 (alcohol dehydrogenase (NADP(+)))

The same reaction in each source database:
- SABIO-RK 7893: NADP+ + (S)-2-Butanol = H+ + NADPH + 2-Butanone
- SABIO-RK 7894: H+ + NADPH + 2-Butanone = NADP+ + 2-Butanol
